L-methionine biosynthesis via salvage pathway in Nematostella vectensis (Starlet sea anemone)

Class: Amino-acid biosynthesis

Sub-pathway: S-methyl-5-thio-alpha-D-ribose 1-phosphate from S-methyl-5'-thioadenosine (phosphorylase route)
Step 1 of 1: S-methyl-5'-thioadenosine phosphorylase, gene v1g214799, UniProt A7SN31, EC 2.4.2.28
  S-methyl-5'-thioadenosine + phosphate => 5-(methylsulfanyl)-alpha-D-ribose 1-phosphate + adenine [RHEA:11852]
  Location: Cytoplasm. Nucleus
  Evidence for the pathway: by sequence model

Sub-pathway: L-methionine from S-methyl-5-thio-alpha-D-ribose 1-phosphate
Step 1 of 6: Methylthioribose-1-phosphate isomerase, gene v1g237765, UniProt A7RF00, EC 5.3.1.23
  5-(methylsulfanyl)-alpha-D-ribose 1-phosphate = 5-(methylsulfanyl)-D-ribulose 1-phosphate [RHEA:19989]
  Location: Cytoplasm. Nucleus
  Function: Catalyzes the interconversion of methylthioribose-1-phosphate (MTR-1-P) into methylthioribulose-1-phosphate (MTRu-1-P).
  Evidence for the pathway: by sequence model
Step 2 of 6: Probable methylthioribulose-1-phosphate dehydratase, gene v1g197093, UniProt A7RH72, EC 4.2.1.109
  5-(methylsulfanyl)-D-ribulose 1-phosphate = 5-methylsulfanyl-2,3-dioxopentyl phosphate + H2O [RHEA:15549]
  Cofactors: Zn(2+)
  Location: Cytoplasm
  Function: Catalyzes the dehydration of methylthioribulose-1-phosphate (MTRu-1-P) into 2,3-diketo-5-methylthiopentyl-1-phosphate (DK-MTP-1-P).
  Evidence for the pathway: by sequence model
